Organism: Xanthomonas campestris pv. campestris (strain B100)

Sub-pathway: D-ribose 5-phosphate from D-ribulose 5-phosphate (non-oxidative stage)
Step 1 of 1: Ribose-5-phosphate isomerase A, gene rpiA (xcc-b100_0919), UniProt B0RP81, EC 5.3.1.6
  aldehydo-D-ribose 5-phosphate = D-ribulose 5-phosphate [RHEA:14657]
  Evidence for the pathway: by sequence model

Sub-pathway: D-glyceraldehyde 3-phosphate and beta-D-fructose 6-phosphate from D-ribose 5-phosphate and D-xylulose 5-phosphate (non-oxidative stage)
Step 2 of 3: Transaldolase, gene tal (xcc-b100_3521), UniProt B0RUE4, EC 2.2.1.2
  D-sedoheptulose 7-phosphate + D-glyceraldehyde 3-phosphate = D-erythrose 4-phosphate + beta-D-fructose 6-phosphate [RHEA:17053]
  Location: Cytoplasm
  Function: Transaldolase involved in the non-oxidative phase in the pentose phosphate pathway. Catalyzes the reversible conversion of sedoheptulose-7-phosphate and D-glyceraldehyde 3-phosphate into erythrose-4-phosphate and beta-D-fructose 6-phosphate. Transaldolase is important for the balance of metabolites in the pentose-phosphate pathway.
  Evidence for the pathway: by sequence model

Pathway: pentose phosphate pathway (carbohydrate degradation) in Xanthomonas campestris pv. campestris (strain B100).
